MNXR181225: alcohol dehydrogenase [NAD(P)+]

Reaction: NADH (MNXM10) + Phellandral (MNXM74856) = NAD(+) (MNXM8) + (+)-isomenthol (MNXM9354)
Not balanced or not checked.
Compounds:
- NADH (MNXM10; chebi:57945), C21H27N7O14P2, charge -2, SMILES NC(=O)C1=CN([C@@H]2O[C@H](COP(=O)([O-])OP(=O)([O-])OC[C@H]3O[C@@H](N4C=NC5=C4N=CN=C5N)[C@H](O)[C@@H]3O)[C@@H](O)[C@H]2O)C=CC1
- Phellandral (MNXM74856; chebi:167401), C10H16O, charge 0, SMILES CC(C)C1CC=C(C=O)CC1
- NAD(+) (MNXM8; chebi:57540), C21H26N7O14P2, charge -1, SMILES NC(=O)C1=CC=C[N+]([C@@H]2O[C@H](COP(=O)([O-])OP(=O)([O-])OC[C@H]3O[C@@H](N4C=NC5=C4N=CN=C5N)[C@H](O)[C@@H]3O)[C@@H](O)[C@H]2O)=C1
- (+)-isomenthol (MNXM9354; metacycM:CPD-4944), C10H20O, charge 0, SMILES CC(C)[C@H]1CC[C@@H](C)C[C@@H]1O
EC numbers: 1.1.1.71 (alcohol dehydrogenase [NAD(P)(+)])

The same reaction in each source database:
- ModelSEED rxn35889 (alcohol dehydrogenase [NAD(P)+]; ALCOHOL-DEHYDROGENASE-NADP+-RXN.c.metaexp.CPD-12467_CPD-4944_NAD_NADH; alcohol dehydrogenase [NAD(P)]; alcohol:NAD(P)+ oxidoreductase; aldehyde reductase (NADPH/NADH); retinal reductase): NAD + (+)-isomenthol = NADH + 3 H+ + 4-isopropylcyclohexenecarbaldehyde
